Picrotoxin
Periplaneta americana, Comparative Toxicogenomics Database, MeSH D010852

Effects on cell and tissue processes:
- Picrotoxin results in decreased gamma-aminobutyric acid signaling pathway, in Muscles (PMID 2993847)
